PsiR - Rhizobiales
Rhizobiales, RegPrecise 3

Biological process: Psicose utilization
Effector: Psicose
Regulator family: LacI
Regulator type: Transcription factor
Genomes: Rhizobium sp. NGR234 (8 genes); Agrobacterium tumefaciens str. C58 (Cereon) (8 genes); Rhizobium leguminosarum bv. viciae 3841 (6 genes); Sinorhizobium meliloti 1021 (8 genes)
Most common sites: TTGCACCATCGATTGTGCAA, TTGCACAATCGATGGTGCAA, AAGAAATATCGATTGTGCAG, CTGCACAATCGATATTTCTT, TTGCACCATCGATTGTGCAG, TGGCAATATCGATTGTGCAT

Regulated gene orthologs, most conserved first:
- psiA (Predicted psicose ABC transporter, substrate-binding protein): 4 of 4 genomes (NGR_b11530, Atu4744, pRL120191, SMb20484)
- psiB (Predicted psicose ABC transporter, ATP-binding protein): 4 of 4 genomes (NGR_b11540, Atu4745, pRL120192, SMb20485)
- psiC (Predicted psicose ABC transporter, inner membrane protein): 4 of 4 genomes (NGR_b11550, Atu4746, pRL120193, SMb20486)
- psiD (Predicted psicose ABC transporter, inner membrane protein): 4 of 4 genomes (NGR_b11560, Atu4747, pRL120194, SMb20487)
- psiE (Fructose:psicose-3-epimerase (EC 5.3.1.-)): 4 of 4 genomes (NGR_b11570, Atu4748, pRL120195, SMb20488)
- psiR (Predicted transcriptional regulator for psicose utilization, LacI family): 4 of 4 genomes (NGR_b11520, Atu4743, pRL120189, SMb20483)
- psiK (Predicted fructokinase, FGGY family): 2 of 4 genomes (NGR_b11580, SMb20489)
- fucA (Ribulose-5-phosphate 4-epimerase and related epimerases and aldolases): 1 of 4 genomes (NGR_b11590)
- frcK (Fructokinase FrcK (EC 2.7.1.4)): 1 of 4 genomes (Atu4749)
- dpe (D-psicose 3-epimerase): 1 of 4 genomes (Atu4750)
- fucA2 (Ribulose-5-phosphate 4-epimerase and related epimerases and aldolases): 1 of 4 genomes (SMb20490)
